Pathway figure: Evolution and functional diversification of R2R3-MYB transcription factors in plants
Paper: Evolution and functional diversification of R2R3-MYB transcription factors in plants. Yun Wu, et al. Hortic Res. 2022;9:uhac058. PMC9113232, F3
Text mining of the figure suggests these Homo sapiens genes: TCP11

Caption: Major metabolite biosynthetic pathways regulated by R2R3-MYBs and simplified schemes are shown. a. The most intensively investigated regulatory metabolites are phenylpropanoid biosynthesis-derived compounds, including flavonoids and lignins. Typical groups of flavonoids are shown in the yellow box, several representative groups for specific branches of flavonoid biosynthesis are shown in the deep yellow box, and typical groups for lignins are shown in the light blue box. More information regarding the phenylpropanoid pathway has been reviewed recently []. b. R2R3-MYB regulation of glucosinolate biosynthesis in S12 has primarily been studied in Brassicaceae. The synthesis pathway involves three phases, with two types of starting amino acids, that are regulated by different R2R3-MYBs. A fine review with more details has recently been published by Mitreiter and Gigolashvili []. c. The best-studied terpenoids regulated by R2R3-MYBs are floral volatiles.
